neopentalenolactone E (cpd23975) in ModelSEED biochemistry

formula C15H17O4, charge -1, mass 262.0; SMILES C=C1OC(=O)C[C@H]2C(C(=O)[O-])=CC3CC(C)(C)C[C@@]132; InChIKey NMQMLYMVPLMPSU-BRIYQRAZSA-M

MetaCyc CPD-13638

Formed in:
- H2O [inside] + ATP [inside] + neopentalenolactone E [inside] => ADP [inside] + Phosphate [inside] + H+ [inside] + neopentalenolactone E [outside] (rxn18753, EC 3.6.3.44)
- O2 + 2-Oxoglutarate + neopentalenolactone D => H2O + CO2 + Succinate + neopentalenolactone E (rxn23090, EC 1.14.11.-, 1.14.20.-)
Consumed in:
- O2 + 2-Oxoglutarate + neopentalenolactone E => CO2 + Succinate + neopentalenolactone F (rxn23091, EC 1.14.11.-)